Aftobetin hydrochloride (USAN)
KEGG drug D10607

## Properties
  Formula: C26H32N2O5. HCl
  Exact mass: 488.2078
  Mol weight: 489.0036

## Efficacy
  Diagnostic

## Comment
  Early detection of Alzheimer's disease
  Chemical structure group: DG01822

## Cross-references
  CAS: 1353222-83-9
  PubChem: 254741569
